EC 1.6.5.4: monodehydroascorbate reductase (NADH)

Reaction catalysed:
- 2 monodehydro-L-ascorbate radical + NADH + H(+) = 2 L-ascorbate + NAD(+)
Class: Oxidoreductases (EC 1.-.-.-) > Acting on NADH or NADPH (EC 1.6.-.-) > With a quinone or similar compound as acceptor (EC 1.6.5.-)
Rhea reactions: 2 monodehydro-L-ascorbate radical + NADH + H(+) = 2 L-ascorbate + NAD(+) (RHEA:14581)
Cofactors recorded on its proteins: FAD (15), Zn(2+) (1)

Swiss-Prot proteins (18 in 9 organisms):
- Arabidopsis thaliana (Mouse-ear cress): MDAR1 (Q9LFA3), MDAR2 (Q93WJ8), MDAR3 (Q9SR59), MDAR4 (Q9LK94), MDAR5 (P92947)
- Cucumis sativus (Cucumber): P83966, Q42711
- Dioscorea japonica (Japanese yam): dioA3 (A7MAQ2)
- Dioscorea polystachya (Chinese yam): DB3S (Q75N34)
- Glycine max (Soybean) (Glycine hispida): Q9S926
- Nicotiana langsdorffii x Nicotiana sanderae (Ornamental tobacco): NEC3 (Q84UV8)
- Oryza sativa subsp. japonica (Rice): MDAR1 (Q8S3R1), MDAR2 (Q8S3R2), MDAR3 (Q652L6), MDAR4 (Q6ZJ08), MDAR5 (Q84PW3)
- Pisum sativum (Garden pea) (Lathyrus oleraceus): Q40977
- Solanum lycopersicum (Tomato) (Lycopersicon esculentum): AFRR (Q43497)
